RHEA:12709: phosphatidylinositol 3-kinase

Enzyme classification: EC 2.7.1.137, phosphatidylinositol 3-kinase
Equation: a 1,2-diacyl-sn-glycero-3-phospho-(1D-myo-inositol) + ATP = a 1,2-diacyl-sn-glycero-3-phospho-(1D-myo-inositol-3-phosphate) + ADP + H(+)
Left side:
- a 1,2-diacyl-sn-glycero-3-phospho-(1D-myo-inositol) [1-phosphatidyl-1D-myo-inositol(1−)]: CHEBI:57880; formula C11H16O13PR2, charge -1; SMILES *C(=O)OC[C@H](COP(=O)([O-])O[C@@H]1[C@H](O)[C@H](O)[C@@H](O)[C@H](O)[C@H]1O)OC(*)=O
- ATP [ATP(4−)]: CHEBI:30616; formula C10H12N5O13P3, charge -4; SMILES Nc1ncnc2c1ncn2[C@@H]1O[C@H](COP(=O)([O-])OP(=O)([O-])OP(=O)([O-])[O-])[C@@H](O)[C@H]1O
Right side:
- a 1,2-diacyl-sn-glycero-3-phospho-(1D-myo-inositol-3-phosphate) [1-phosphatidyl-1D-myo-inositol 3-phosphate(3−)]: CHEBI:58088; formula C11H15O16P2R2, charge -3; SMILES *C(=O)OC[C@H](COP(=O)([O-])O[C@@H]1[C@H](O)[C@H](OP(=O)([O-])[O-])[C@@H](O)[C@H](O)[C@H]1O)OC(*)=O
- ADP [ADP(3−)]: CHEBI:456216; formula C10H12N5O10P2, charge -3; SMILES Nc1ncnc2c1ncn2[C@@H]1O[C@H](COP(=O)([O-])OP(=O)([O-])[O-])[C@@H](O)[C@H]1O
- H(+) [hydron]: CHEBI:15378; formula H, charge 1; SMILES [H+]
Reaction SMILES (left to right): *C(=O)OC[C@H](COP(=O)([O-])O[C@@H]1[C@H](O)[C@H](O)[C@@H](O)[C@H](O)[C@H]1O)OC(*)=O.NC1=NC=NC2=C1N=CN2[C@@H]1O[C@H](COP(=O)([O-])OP(=O)([O-])OP(=O)([O-])[O-])[C@@H](O)[C@H]1O>>*C(=O)OC[C@]([H])(COP(=O)([O-])O[C@@H]1[C@H](O)[C@H](OP(=O)([O-])[O-])[C@@H](O)[C@H](O)[C@H]1O)OC(*)=O.NC1=NC=NC2=C1N=CN2[C@@H]1O[C@H](COP(=O)([O-])OP(=O)([O-])[O-])[C@@H](O)[C@H]1O.[H+]
Status: approved, chemically balanced.
Gene Ontology function: GO:0016303 1-phosphatidylinositol-3-kinase activity
Cross-references: Reactome R-HSA-1675939.2; Reactome R-HSA-1675961.2; Reactome R-HSA-1676024.2; MetaCyc 1-PHOSPHATIDYLINOSITOL-3-KINASE-RXN; Reactome R-HSA-6798174.3; KEGG R03362

Enzymes curated in Swiss-Prot (38 proteins, 18 organisms):
- Bos taurus (Bovine): PIK3CA, Phosphatidylinositol 4,5-bisphosphate 3-kinase catalytic subunit alpha isoform (P32871; physiological direction left-to-right; experimental; PMID:1322797, PMID:14729945, PMID:15178440)
- Caenorhabditis elegans: piki-1, Phosphatidylinositol 3-kinase piki-1 (G5EDY0; curator inference; PMID:22272187); age-1, Phosphatidylinositol 3-kinase age-1 (Q94125); vps-34, Phosphatidylinositol 3-kinase catalytic subunit type 3 (Q9TXI7; experimental; PMID:11927551)
- Candida albicans (Yeast): VPS34, Phosphatidylinositol 3-kinase VPS34 (Q92213; physiological direction left-to-right; experimental; PMID:10870104, PMID:15632428)
- Candida albicans (strain SC5314 / ATCC MYA-2876) (Yeast): VPS34, Phosphatidylinositol 3-kinase VPS34 (A0A1D8PDV7; physiological direction left-to-right; experimental; PMID:10870104, PMID:15632428)
- Candida glabrata (strain ATCC 2001 / BCRC 20586 / JCM 3761 / NBRC 0622 / NRRL Y-65 / CBS 138) (Yeast) (Nakaseomyces glabratus): VPS34, Phosphatidylinositol 3-kinase VPS34 (Q6FSR7; physiological direction left-to-right; experimental; PMID:25223215)
- Homo sapiens (Human): PIK3CD, Phosphatidylinositol 4,5-bisphosphate 3-kinase catalytic subunit delta isoform (O00329; physiological direction left-to-right; experimental; PMID:9235916); PIK3C2A, Phosphatidylinositol 4-phosphate 3-kinase C2 domain-containing subunit alpha (O00443; physiological direction left-to-right; experimental; PMID:10766823, PMID:10805725, PMID:11239472, PMID:9337861); PIK3C2B, Phosphatidylinositol 4-phosphate 3-kinase C2 domain-containing subunit beta (O00750; physiological direction left-to-right; experimental; PMID:10805725, PMID:11533253, PMID:9830063); PIK3C2G, Phosphatidylinositol 3-kinase C2 domain-containing subunit gamma (O75747; physiological direction left-to-right; by similarity); PIK3CA, Phosphatidylinositol 4,5-bisphosphate 3-kinase catalytic subunit alpha isoform (P42336; physiological direction left-to-right; experimental; PMID:23936502); PIK3CG, Phosphatidylinositol 4,5-bisphosphate 3-kinase catalytic subunit gamma isoform (P48736; physiological direction left-to-right; experimental; PMID:11277933, PMID:16123124); PIK3C3, Phosphatidylinositol 3-kinase catalytic subunit type 3 (Q8NEB9; physiological direction left-to-right; experimental; PMID:7628435)
- Mus musculus (Mouse): Pik3cd, Phosphatidylinositol 4,5-bisphosphate 3-kinase catalytic subunit delta isoform (O35904; physiological direction left-to-right; by similarity); Pik3c2g, Phosphatidylinositol 3-kinase C2 domain-containing subunit gamma (O70167; physiological direction left-to-right; experimental; PMID:9514948); Pik3ca, Phosphatidylinositol 4,5-bisphosphate 3-kinase catalytic subunit alpha isoform (P42337; physiological direction left-to-right; by similarity); Pik3c2a, Phosphatidylinositol 4-phosphate 3-kinase C2 domain-containing subunit alpha (Q61194; physiological direction left-to-right; experimental; PMID:10329640, PMID:8663140); Pik3c3, Phosphatidylinositol 3-kinase catalytic subunit type 3 (Q6PF93; physiological direction left-to-right; by similarity); Pik3cg, Phosphatidylinositol 4,5-bisphosphate 3-kinase catalytic subunit gamma isoform (Q9JHG7; physiological direction left-to-right; experimental; PMID:11054537)
- Rattus norvegicus (Rat): Pik3ca, Phosphatidylinositol 4,5-bisphosphate 3-kinase catalytic subunit alpha isoform (A0A0G2K344; physiological direction left-to-right; by similarity); Pik3c2g, Phosphatidylinositol 3-kinase C2 domain-containing subunit gamma (O70173; physiological direction left-to-right; experimental; PMID:9516481); Pik3c3, Phosphatidylinositol 3-kinase catalytic subunit type 3 (O88763; physiological direction left-to-right; by similarity)
- Saccharomyces cerevisiae (strain ATCC 204508 / S288c) (Baker's yeast): VPS34, Phosphatidylinositol 3-kinase VPS34 (P22543; physiological direction left-to-right; experimental; PMID:7989323, PMID:8385367)
- Schizosaccharomyces pombe (strain 972 / ATCC 24843) (Fission yeast): pik3, Phosphatidylinositol 3-kinase pik3 (P50520; physiological direction left-to-right; experimental; PMID:7772832, PMID:8719881)
- Arabidopsis thaliana (Mouse-ear cress): VPS34, Phosphatidylinositol 3-kinase VPS34 (P42339; by similarity)
- Caenorhabditis briggsae: age-1, Phosphatidylinositol 3-kinase age-1 (P0C5E7)
- Dictyostelium discoideum (Social amoeba): pikA, Phosphatidylinositol 3-kinase 1 (P54673); pikB, Phosphatidylinositol 3-kinase 2 (P54674); pikC, Phosphatidylinositol 3-kinase 3 (P54675); pikE, Phosphatidylinositol 3-kinase VPS34-like (P54676)
- Encephalitozoon cuniculi (strain GB-M1) (Microsporidian parasite): VPS34, Probable phosphatidylinositol 3-kinase VPS34 homolog (Q8SR56)
- Glycine max (Soybean) (Glycine hispida): Phosphatidylinositol 3-kinase, root isoform (P42347); Phosphatidylinositol 3-kinase, nodule isoform (P42348)
- Pongo abelii (Sumatran orangutan) (Pongo pygmaeus abelii): PIK3C2A, Phosphatidylinositol 4-phosphate 3-kinase C2 domain-containing subunit alpha (Q5RAY1; physiological direction left-to-right; by similarity)
- Sus scrofa (Pig): PIK3CG, Phosphatidylinositol 4,5-bisphosphate 3-kinase catalytic subunit gamma isoform (O02697; physiological direction left-to-right; by similarity); PIK3C3, Phosphatidylinositol 3-kinase catalytic subunit type 3 (Q5D891; physiological direction left-to-right; by similarity)
- Xenopus laevis (African clawed frog): pik3c3, Phosphatidylinositol 3-kinase catalytic subunit type 3 (Q6AZN6; physiological direction left-to-right; by similarity)

Literature: PMID:16123124, PMID:7628435, PMID:11277933, PMID:10805725, PMID:9235916
